Organism: Chloroherpeton thalassium (strain ATCC 35110 / GB-78)

Sub-pathway: CMP-3-deoxy-D-manno-octulosonate from 3-deoxy-D-manno-octulosonate and CTP
Step 1 of 1: 3-deoxy-manno-octulosonate cytidylyltransferase, gene kdsB (Ctha_1850), UniProt B3QTV9, EC 2.7.7.38
  3-deoxy-alpha-D-manno-oct-2-ulosonate + CTP = CMP-3-deoxy-beta-D-manno-octulosonate + diphosphate [RHEA:23448]
  Location: Cytoplasm
  Function: Activates KDO (a required 8-carbon sugar) for incorporation into bacterial lipopolysaccharide in Gram-negative bacteria.
  Evidence for the pathway: by sequence model

Pathway: CMP-3-deoxy-D-manno-octulosonate biosynthesis (nucleotide-sugar biosynthesis) in Chloroherpeton thalassium (strain ATCC 35110 / GB-78).
